R-spondin family
Organism: Homo sapiens
Source: HGNC, mainclass

Members (4):
- RSPO1, RSPO2, RSPO3, RSPO4